Metabolic map of arachidonic acid metabolism pathway
Differences in metabolic profiles between bicuspid and tricuspid aortic stenosis in the setting of transcatheter aortic valve replacement. Tian-Yuan Xiong, et al. BMC Cardiovasc Disord. 2020;20:229. PMC7236099, F5

The metabolic map of arachidonic acid metabolism pathway. The metabolites elevated in BAV patients with higher baseline Vmax were labeled by letter V. Those elevated in BAV patients with ∆LVMI value within the 1st quartile were labeled by letter P
